Curated chemical-gene interactions, Comparative Toxicogenomics Database
Organism: Macaca fuscata

Effects on cell and tissue processes:
- the compound inhibits the reaction [Norepinephrine results in increased vasodilation], in Face, Veins (PMID 2385010)

Compound: Propranolol (MeSH D011433)
